A KEGG ortholog group

Diseases:
- Nephronophthisis (H00537)
- Polycystic kidney disease (H00542)
- Renal-hepatic-pancreatic dysplasia (H00543)

Functional classification:
- KEGG Orthology (KO) > Brite Hierarchies > Protein families: metabolism > Protein kinases
- KEGG Orthology (KO) > Brite Hierarchies > Protein families: signaling and cellular processes > Cilium and associated proteins
- Enzymes > 2. Transferases > 2.7  Transferring phosphorus-containing groups > 2.7.11  Protein-serine/threonine kinases > 2.7.11.1  non-specific serine/threonine protein kinase
- Protein kinases > Serine/threonine kinases: Other > NEK family
- Cilium and associated proteins > Primary cilia and associated proteins > Other primary cilia associated proteins

The ortholog described above: serine/threonine-protein kinase Nek8
KEGG ortholog K20877
Symbol: NEK8
EC: 2.7.11.1

Genes in model organisms:
- Homo sapiens (human): NEK8
- Mus musculus (house mouse): Nek8
- Drosophila melanogaster (fruit fly): niki
- Caenorhabditis elegans (nematode): nekl-2
- Rattus norvegicus (rat): Nek8
- Danio rerio (zebrafish): nek8

References:
- Bowers AJ and Boylan JF. Nek8, a NIMA family kinase member, is overexpressed in primary human breast tumors. Gene 328:135-42 (2004) doi:10.1016/j.gene.2003.12.002
